# Nicotinamide hypoxanthine dinucleotide
KEGG compound C04423

Properties
  Formula: C21H27N6O15P2
  Exact mass: 665.1010
  Mol weight: 665.42

Cross-references
  CAS: 1851-07-6
  PubChem: 7055
  ChEBI: 27416
  PDB-CCD: NHD[PDBj]
